Organism: Mus musculus (Mouse)

Member: Bifunctional 3'-phosphoadenosine 5'-phosphosulfate synthase 1, gene Papss1, UniProt Q60967, EC 2.7.7.4, 2.7.1.25
  sulfate + ATP + H(+) = adenosine 5'-phosphosulfate + diphosphate [RHEA:18133] PMID:7493984
  adenosine 5'-phosphosulfate + ATP = 3'-phosphoadenylyl sulfate + ADP + H(+) [RHEA:24152] PMID:7493984
  Evidence for the pathway: experimental (PMID:7493984)
Member: Bifunctional 3'-phosphoadenosine 5'-phosphosulfate synthase 2, gene Papss2, UniProt O88428, EC 2.7.7.4, 2.7.1.25
  sulfate + ATP + H(+) => adenosine 5'-phosphosulfate + diphosphate [RHEA:18133] PMID:10559207
  adenosine 5'-phosphosulfate + ATP => 3'-phosphoadenylyl sulfate + ADP + H(+) [RHEA:24152] PMID:10559207
  Evidence for the pathway: curator inference (PMID:10559207)

Pathway: sulfate assimilation (sulfur metabolism) in Mus musculus (Mouse).
